Relations of Homo sapiens AR in Comparative Toxicogenomics Database, through Pathway Commons (part 1 of 2)
Pathway Commons computed the links between genes from records about chemicals. Many just mean that two genes share a chemical or a treatment in the cited papers.

AR catalyses a step that precedes the step catalysed by CGA [PMID 19228890, 19603415, 19883722, 19921479, 21642635, 22107839 and 3 more]; CGB3 [PMID 22107839, 26049154, 26377646]; CGB5 [PMID 22107839, 26049154, 26377646]; CGB8 [PMID 22107839, 26049154, 26377646]; CYP3A4 [PMID 12401345, 16595712, 17084830, 19135037, 20233841, 20863320 and 16 more]; CYP3A5 [PMID 22107839, 26239802, 31102695, 34189909]; FLG [PMID 22107839, 30245359]; FSHB [PMID 15781295, 19587329, 22107839]; IL1B [PMID 17325745]; LHB [PMID 17579202, 19440488, 22107839, 22247282, 24398026, 24451217 and 3 more]; PRL [PMID 6643949, 22107839].
AR changes the state of ATP5PF [PMID 15949477, 17325745]; BCL2 [PMID 17136320, 17325745]; BID [PMID 17325745, 19464277, 23660334]; CASP3 [PMID 17325745, 19464277, 23660334, 26884717]; CREBBP [PMID 15308689]; CXCL8 [PMID 20711410, 22107839, 27239218]; EGFR [PMID 20729295]; EIF2A [PMID 23405127]; EIF4BP1 [PMID 21036700]; ESR1 [PMID 11944962, 12676605, 19913605, 22107839, 29162470, 29625166]; ESR2 [PMID 19913605, 22107839, 31836225]; FSHB [PMID 15535423, 16318399, 22107839]; HSD11B1 [PMID 22107839, 25526675]; IGF1 [PMID 16368782, 22107839]; IGFBP3 [PMID 16368782, 22107839]; IL2 [PMID 17325745, 22429591]; KLK3 [PMID 15308689, 18487222]; LHB [PMID 909588, 2685008, 15535423, 15572414, 16318399, 22107839]; MAPK1 [PMID 15466214, 27473015]; MAPK3 [PMID 15466214, 27473015]; MMP2 [PMID 11929863, 17325745, 17561096]; NCOA2 [PMID 15308689]; NCOR1 [PMID 15308689]; NR3C2 [PMID 17105867, 22107839]; PARP1 [PMID 17325745, 24100277].
AR changes the state of PGR [PMID 22107839, 25752796]; PHB1 [PMID 18487222]; PRNP [PMID 17325745, 19697239]; PTK2 [PMID 16124896, 17325745, 17888894, 19464277, 22440610, 22710416 and 2 more]; RPS6 [PMID 21036700]; RPS6KB1 [PMID 21036700]; SHBG [PMID 22107839, 25349334]; SLC39A9 [PMID 22107839, 31152826]; TGFA [PMID 24555532]; TNF [PMID 22107839, 27239218]; TP53 [PMID 17136320, 17325745, 22886373]; TRAF6 [PMID 22107839, 29625166].
AR controls consumption of ethanol [PMID 17325745].
AR controls expression of ABCC4 [PMID 16020662]; ADAM9 [PMID 17342749]; AHR [PMID 15041469]; ALDH1A3 [PMID 17526768]; ARG1 [PMID 20711410]; ARG2 [PMID 20711410]; ATP7B [PMID 25320179]; BAX [PMID 27132804]; CASP3 [PMID 27132804]; CDKN1A [PMID 27132804]; CDKN1B [PMID 27132804]; CYP1A2 [PMID 23603339]; CYP1B1 [PMID 15041469]; DHCR24 [PMID 16020662]; ESR2 [PMID 18007998]; FOLH1 [PMID 18247401]; FOS [PMID 15466214]; GAS6 [PMID 20048160]; GUCY1A1 [PMID 16020662]; HK2; HMGCR [PMID 16751804]; IL6 [PMID 14532843]; INSIG1 [PMID 16751804]; KLK2 [PMID 16020662, 16705743, 16751804, 17045208, 17277772, 18066052 and 1 more]; KLK3 [PMID 9211894, 10344732, 10364196, 10428808, 10611280, 10625666 and 78 more].
AR controls expression of KMT2C; LCP1 [PMID 27473015]; MIR204 [PMID 25797256]; MMP1 [PMID 8798622]; MSMB [PMID 27473015]; MYC [PMID 24759320]; NKX3-1 [PMID 16603237, 17131305, 17303007]; PIP [PMID 10402478]; PTEN [PMID 27473015]; RACK1 [PMID 27239218]; SESN1 [PMID 16751804]; SLC31A1 [PMID 25320179]; SRD5A1 [PMID 25324206]; STEAP4 [PMID 25320179]; TMEFF2 [PMID 23405127]; TP53 [PMID 17205524]; TSC1 [PMID 21036700]; TSC2 [PMID 21036700].
AR controls production of reactive oxygen species [PMID 17325745]; testosterone [PMID 22107839].
AR has its expression controlled by AHR [PMID 30980910]; CGA; DDIT4 [PMID 16928829]; EGF; EPHB2; HDAC6 [PMID 19805354]; IL6; MYC; NCOA1 [PMID 16877366]; NCOA2 [PMID 16877366]; NCOA3 [PMID 16877366]; NFE2L2 [PMID 35227738]; NOG [PMID 27188386]; PA2G4 [PMID 15994225]; PPARG [PMID 25669987]; SP1 [PMID 17409431]; TGFB1 [PMID 30165855].
AR has its state changed by ABCB1 [PMID 15112361, 15661808, 15861398, 20148354, 25752796]; ABCC1 [PMID 12018890, 19131511, 23052202, 25752796, 27297967]; ABCC11 [PMID 20718756, 25752796]; ABCC2 [PMID 12970580, 15864128, 24555532, 25752796, 29681089]; ABCC4 [PMID 21483698, 25752796]; ABCG2 [PMID 17032904, 18829547, 19232821, 21971989, 25752796]; ADCYAP1 [PMID 12676605, 17021048, 17804755, 19926922, 20438827]; ADCYAP1R1 [PMID 12676605, 17021048, 17804755, 19926922, 20438827]; ADIPOQ [PMID 12676605, 14565775, 14751673, 15597887, 15994348, 17021048 and 9 more]; AGTR1 [PMID 12970580, 24555532, 26599707]; AKR1B1 [PMID 25752796, 37257577]; AKR1C3 [PMID 6835285, 9182867, 9705896, 10435283, 10696776, 10875257 and 73 more]; AKR1C4 [PMID 12676605, 17021048, 17804755, 20438827, 21570127]; ALPP [PMID 1495895, 9705896, 12676605, 12970580, 14565775, 14628596 and 14 more]; APP [PMID 12970580, 24555532, 33971107]; AQP7 [PMID 11972053, 32406909]; AQP9 [PMID 11972053, 15336539, 16968895, 19100828, 19131511, 19341753 and 3 more]; ARID5B [PMID 24712521, 25752796]; AS3MT [PMID 28537708, 32406909]; BICD1 [PMID 12970580, 24555532, 31846791]; BMP15 [PMID 12676605, 14565775, 14751673, 15597887, 15994348, 22366471 and 6 more]; BMP2 [PMID 12676605, 14565775, 14751673, 15597887, 15994348, 17021048 and 10 more]; CAST [PMID 18726991]; CAT [PMID 12970580, 24555532, 30477822]; CDH13 [PMID 12970580, 24555532, 30476760].
AR has its state changed by CGA [PMID 9705896, 12676605, 12970580, 14565775, 14628596, 14751673 and 22 more]; CGB3 [PMID 2544411, 6835285, 7589908, 7655650, 8263139, 9182867 and 96 more]; CGB5 [PMID 2544411, 6835285, 7589908, 7655650, 8263139, 9182867 and 96 more]; CGB8 [PMID 2544411, 6835285, 7589908, 7655650, 8263139, 9182867 and 96 more]; COMT [PMID 12676605, 14565775, 14751673, 15288375, 15597887, 15994348 and 6 more]; CRH [PMID 2831029, 8888355, 11956172, 12676605, 17021048, 17170093 and 3 more]; CSF3 [PMID 19131511, 22940758]; CTSL [PMID 23968587, 32406909]; CX3CL1 [PMID 12676605, 17021048, 17804755, 18292196, 20438827]; CXCL8 [PMID 10771140, 15589981, 24055644, 28238931, 28478275]; CYP11A1 [PMID 11502818, 12676605, 15819722, 17021048, 17804755, 20438827]; CYP11B1 [PMID 11956172, 12676605, 16054388, 19900470, 22172629, 29162470 and 1 more]; CYP11B2 [PMID 9705896, 11956172, 12676605, 12783697, 12970580, 14565775 and 15 more]; CYP17A1 [PMID 9705896, 11118046, 12631293, 12676605, 12730620, 12970580 and 32 more]; CYP19A1 [PMID 9435150, 9705896, 12568797, 12676605, 12970580, 14565775 and 27 more]; CYP1A1 [PMID 12676605, 12970580, 14565775, 14751673, 15597887, 15994348 and 12 more]; CYP1A2 [PMID 12814970, 12970580, 24555532, 27137136, 29162470, 29681089 and 1 more]; CYP1B1 [PMID 9168260, 10771140, 15479032, 19666078, 27137136, 29162470 and 1 more]; CYP21A2 [PMID 11956172, 17194026]; CYP2A13 [PMID 27137136, 33049310]; CYP2B6 [PMID 7791873, 9705896, 10448550, 10696776, 11861974, 12676605 and 19 more]; CYP2C19 [PMID 9714305, 12676605, 12970580, 14565775, 14751673, 15597887 and 13 more]; CYP2C9 [PMID 12401345, 15155557, 15840436, 23545481, 24104198, 24246759 and 5 more]; CYP2D6 [PMID 12970580, 24246759, 24555532, 29681089, 29777833]; CYP3A4 [PMID 15840436, 20709133, 22186153, 22524704, 23545481, 24548679 and 4 more].
AR has its state changed by CYP3A7 [PMID 12676605, 15985487, 33049310]; DIO1 [PMID 16131326, 16935842, 17105838, 21565810, 23397585, 33049310]; DIO2 [PMID 23397585, 26004626, 33049310]; DIO3 [PMID 23397585, 33049310]; EGFR [PMID 24555532]; ESR1 [PMID 12676605, 14565775, 14751673, 15597887, 15994348, 16061840 and 6 more]; ESRRA [PMID 12676605, 14565775, 14751673, 15597887, 15994348, 20351196 and 6 more]; F2 [PMID 12676605, 17021048, 17804755, 20438827, 22207716]; F2R [PMID 12676605, 17021048, 17804755, 20438827, 22207716]; F2RL3 [PMID 12676605, 17021048, 17804755, 20438827, 22207716]; FGF8 [PMID 12676605, 14565775, 14751673, 15597887, 15994348, 25349334 and 5 more]; FGF9 [PMID 12676605, 14565775, 14751673, 15597887, 15994348, 17021048 and 10 more]; FLG [PMID 28525834, 33049310]; FSHB [PMID 6835285, 7655650, 8263139, 9182867, 9705896, 10435283 and 100 more]; GCLC [PMID 11751618, 18556457]; GDF9 [PMID 12676605, 14565775, 14751673, 15597887, 15994348, 22366471 and 6 more]; GEMIN4 [PMID 12970580, 24555532]; GNRH1 [PMID 12676605, 17021048, 17804755, 19261682, 20438827]; GRB14 [PMID 12970580, 24555532, 27281273]; GSTA1 [PMID 12676605, 12730620, 15336702, 17021048, 17804755, 20438827 and 4 more]; GSTA3 [PMID 12676605, 12730620, 15336702, 17021048, 17804755, 18426392 and 5 more]; GSTO1 [PMID 16930657, 32406909]; GSTP1 [PMID 12970580, 22228263, 24117884, 24246759, 24555532, 29777833 and 1 more]; HSD11B1 [PMID 11956172, 12676605, 15877012, 16054388, 16751407, 22178014 and 2 more]; HSD17B1 [PMID 12676605, 14565775, 14751673, 15597887, 15994348, 16054388 and 9 more].
AR has its state changed by HSD17B12 [PMID 12676605, 14565775, 14751673, 15597887, 15994348, 16166196 and 8 more]; HSD17B2 [PMID 12676605, 12730620, 14565775, 14751673, 15336702, 15597887 and 14 more]; HSD17B3 [PMID 9705896, 12676605, 12970580, 14565775, 14628596, 15206167 and 14 more]; HSD17B4 [PMID 12676605, 14565775, 14751673, 15597887, 15994348, 16054388 and 8 more]; HSD17B7 [PMID 12676605, 14565775, 14751673, 15597887, 15994348, 16054388 and 7 more]; HSD3B1 [PMID 9705896, 12676605, 12730620, 12970580, 14565775, 14628596 and 20 more]; HSPA1A [PMID 10771140, 15589981, 24055644, 31730894]; IGF1 [PMID 12676605, 14565775, 14751673, 15597887, 15994348, 17021048 and 17 more]; IGF2 [PMID 12676605, 14565775, 14751673, 15597887, 15994348, 24055520 and 7 more]; IL1B [PMID 11956172, 12548226, 12676605]; IL1F10 [PMID 12970580, 24555532, 31846791]; IL1RN [PMID 12970580, 24555532, 31846791]; IL6 [PMID 12676605, 12970580, 24555532, 25133672, 26911440, 33049310]; KCNQ1 [PMID 12970580, 24555532, 27281273]; LEP [PMID 12676605, 17021048, 17804755, 19849856, 20438827]; LEPR [PMID 12676605, 17021048, 17804755, 19849856, 20438827]; LHB [PMID 2667955, 6430271, 6835285, 7589908, 8263139, 9182867 and 93 more]; MIR149 [PMID 12970580, 24555532, 34331613]; MPO [PMID 28478275, 31288001]; MTHFR [PMID 24241962, 25752796]; MTNR1B [PMID 9705896, 12676605, 12970580, 14565775, 14628596, 15206167 and 13 more]; NAMPT [PMID 12676605, 14565775, 14751673, 15597887, 15994348, 17021048 and 9 more]; NAT2 [PMID 12970580, 24555532, 29681089]; NCOA1 [PMID 17804755]; NCOA2 [PMID 15336702].
AR has its state changed by NCOR1 [PMID 17804755]; NCOR2 [PMID 17804755]; NNMT [PMID 28478275, 31909875]; NOG [PMID 12676605, 17021048, 17804755, 20438827, 20639315]; NR3C1 [PMID 11956172, 12676605, 17716631]; NR3C2 [PMID 11956172, 12676605, 16566900]; NR5A1 [PMID 12676605, 17021048, 17804755, 20045459, 20438827]; OSM [PMID 12114440]; OXT [PMID 11956172, 12676605, 16554389]; PAEP [PMID 12676605, 15852231, 17021048, 17804755, 20438827]; PAPPA [PMID 12676605, 17021048, 17804755, 20130263, 20438827]; PNP [PMID 12928150, 19248796, 32406909]; POMC [PMID 2831029, 3015796, 9881897, 11956172, 12676605, 16551645 and 7 more]; PRKAA2 [PMID 12970580, 24555532, 29753072]; PRL [PMID 956353, 2943108, 6835285, 8977754, 9182867, 9334596 and 75 more]; PSEN1 [PMID 12970580, 24555532, 33971107]; PTEN [PMID 18819937]; PTPRD [PMID 12970580, 24555532, 27281273]; RAD50 [PMID 12676605, 17021048, 17804755, 20438827, 21520325]; SHBG [PMID 16926255]; SLC19A1 [PMID 25078587, 25752796]; SLC22A1 [PMID 15661808, 20148354, 24947867]; SLC22A4 [PMID 25752796, 37453608]; SLC22A5 [PMID 25752796, 37453608]; SLC22A6 [PMID 16098483, 16107550, 16857889, 17255469, 21244849, 25752796 and 4 more].
AR has its state changed by SLC22A7 [PMID 12065749, 15901346, 25752796]; SLC22A8 [PMID 16098483, 25752796, 27377006, 28890383, 35019195]; SLC29A1 [PMID 16868479, 17695509, 18383843, 18992248, 25752796]; SLC29A4 [PMID 25752796, 37453608]; SLC2A1 [PMID 17064664, 19131511]; SLC39A8 [PMID 11751618, 18556457]; SLC46A1 [PMID 21879757, 25752796]; SLC9A1 [PMID 25752796]; SLCO1A2 [PMID 15661808, 16702441, 20148354, 24947867, 25752796]; SLCO1B1 [PMID 12970580, 15206167, 15661808, 16479312, 16534140, 16601080 and 10 more]; SLCO1B3 [PMID 12970580, 15206167, 15661808, 16534140, 16601080, 20148354 and 5 more]; SLCO2A1 [PMID 15661808, 20148354, 24947867]; SLCO2B1 [PMID 15661808, 16601080, 20148354, 20176623, 23398518, 24947867]; SLCO5A1 [PMID 15661808, 20148354, 24947867]; SMAD2 [PMID 12676605, 17021048, 17804755, 20438827]; SMAD3 [PMID 12676605, 17021048, 17804755, 20438827]; SNCA [PMID 27424009, 28478275]; SOD2 [PMID 12970580, 15130278, 24555532, 28478275, 30477822]; SP1 [PMID 11751618, 18556457]; STS [PMID 12676605, 15994348, 16054388, 25969534, 33049310]; SULT1E1 [PMID 12676605, 14565775, 14751673, 15597887, 15994348, 25349334 and 5 more]; SULT2A1 [PMID 15206167]; TAB2 [PMID 12970580, 24555532]; TBX19 [PMID 11956172, 12676605, 16390921]; TGFB1 [PMID 12676605, 14565775, 14751673, 15597887, 15994348, 17021048 and 10 more].
AR has its state changed by TNF [PMID 12676605, 12730620, 14565775, 14751673, 15336702, 15597887 and 16 more]; TRPV1 [PMID 12970580, 24555532, 26599707]; UBE2E2 [PMID 12970580, 24555532, 27281273]; UGT2B15 [PMID 29162470, 33113465]; VIP [PMID 12676605, 17021048, 17804755, 19926922, 20438827]; VPS26A [PMID 12970580, 24555532, 27281273]; XPC [PMID 12970580, 24555532, 26655675].
AR is affected by (-)-epigallocatechin 3-gallate [PMID 20706672, 22348037]; (20R)-17,20-dihydroxypregn-4-en-3-one [PMID 18324785]; (20S)-ginsenoside Rg3 [PMID 22101440]; (24S)-24-hydroxycholesterol [PMID 17873880]; (3-phenoxyphenyl)methanol [PMID 33049310]; (Dimethoxymethyl)benzene [PMID 18324785]; (S)-duloxetine hydrochloride; (S)-naringenin [PMID 16118406, 17716812]; 1,1,1-Trichloro-2-(o-chlorophenyl)-2-(p-chlorophenyl)ethane [PMID 9846162, 9860891, 12676605, 14579009, 15064155, 18324785 and 5 more]; 1,1,1-trichloro-2,2-bis(4-hydroxyphenyl)ethane [PMID 11861975, 11861976, 15026081, 15483189, 15589981, 15840436 and 3 more]; 1,2,3,6,7,8-Hexachlorodibenzodioxin [PMID 18324785]; 1,2,5,6,9,10-hexabromocyclododecane; 1,7-bis(4-hydroxy-3-methoxyphenyl)-1,4,6-heptatrien-3-one [PMID 18639551, 20484730]; 1-Aminopyrene [PMID 18324785]; 1-Hydroxypyrene [PMID 18324785, 33049310]; 1-naphthyl isothiocyanate; 1-nitropyrene [PMID 18324785]; 10H-phenothiazine [PMID 17606915, 33049310]; 11-deoxycorticosterone; 11-deoxycortisol; 11beta,21-Dihydroxypregn-4-ene-3,20-dione 21-acetate [PMID 18324785]; 15-acetyldeoxynivalenol [PMID 27481073]; 16-alpha,17-Epoxypregn-4-ene-3,20-dione [PMID 18324785]; 17alpha-ethynylestradiol [PMID 12387416, 18324785, 29162470, 33049310]; 17alpha-hydroxyprogesterone [PMID 21543282, 33049310].
AR is affected by 17beta-estradiol [PMID 9073609, 9846162, 9860891, 11335189, 11509743, 11583108 and 74 more]; 17beta-hydroxy-17-methylestra-4,9,11-trien-3-one [PMID 10053169, 11956172, 11981028, 12114440, 12377983, 12563111 and 31 more]; 17beta-hydroxy-5alpha-androstan-3-one [PMID 9073609, 9846162, 10188193, 10402478, 10910998, 11118046 and 90 more]; 2,2',3,3',6,6'-hexachlorobiphenyl [PMID 21357386]; 2,2',3,4,4',5',6-Heptabromodiphenyl ether; 2,2',4,4',5,5'-hexachlorobiphenyl [PMID 21357386, 21729750]; 2,2',4,4'-Tetrabromodiphenyl ether [PMID 16005038, 19672399]; 2,2',4,4'-tetrachlorobiphenyl [PMID 21295777]; 2,2',4,5'-Tetrabromodiphenyl ether [PMID 18324785]; 2,2',5,5'-tetrachlorobiphenyl [PMID 21357386]; 2,2'-Bisphenol F [PMID 33049310]; 2,2':5',2''-terthiophene [PMID 35691152]; 2,2-(2-Chlorophenyl-4'-chlorophenyl)-1,1-dichloroethene [PMID 14579009, 18324785]; 2,3',4,4',5-Pentachlorobiphenyl [PMID 18324785, 21357386, 26022396]; 2,3',5-trichlorobiphenyl [PMID 18324785]; 2,3,3',4,4',5-Hexachlorobiphenyl [PMID 18324785]; 2,3,4,7,8-Pentachlorodibenzofuran [PMID 18324785]; 2,3,5,6-tetrachlorobiphenyl [PMID 18324785]; 2,3,7,8-tetrachlorodibenzodioxine [PMID 10696776, 11222880, 11896295, 15026081, 16254025, 19465110 and 3 more]; 2,3-bis(4-hydroxyphenyl)propionitrile [PMID 17935960, 23857583, 25106122, 28717100, 30017638]; 2,4'-dichlorobiphenyl [PMID 18324785]; 2,4,5-trichlorophenol; 2,4-D [PMID 16107550]; 2,4-Dihydroxybenzophenone; 2,4-dibromophenyl 2,4,6-tribromophenyl ether [PMID 16005038, 18324785, 19672399, 20488240, 20943248, 28803809].
AR is affected by 2,4-dichlorophenol [PMID 16107550]; 2,6-Di-tert-butyl-4-hydroxymethylphenol [PMID 18324785]; 2,6-di-tert-butyl-4-methylphenol [PMID 10696776]; 2,6-dichloro-4-nitroaniline [PMID 33049310]; 2,6-dichlorobiphenyl [PMID 18324785]; 2-(2-amino-3-methoxyphenyl)chromen-4-one [PMID 12114440, 14975756, 19059400]; 2-benzyl-4-chlorophenol [PMID 28728110, 33049310]; 2-chlorobiphenyl [PMID 18324785]; 2-tert-butylhydroquinone [PMID 18324785, 33049310]; 22-Hydroxycholesterol [PMID 17873880]; 25-hydroxycholesterol [PMID 17873880]; 27-Hydroxycholesterol [PMID 17873880]; 3,3',4,4',5-pentachlorobiphenyl [PMID 18324785, 21295777, 21357386, 26022396]; 3,3',4,4'-tetrachlorobiphenyl [PMID 21295777]; 3,3',5,5'-tetrabromobisphenol A [PMID 18324785, 20943248, 25576683, 33049310]; 3,3',5-triiodo-L-thyronine [PMID 33049310]; 3,3'-Dichlorobenzidine [PMID 18324785, 28478275]; 3,3'-Dimethoxybenzidine [PMID 18324785]; 3,3'-Dimethylbenzidine [PMID 33049310]; 3,3'-diindolylmethane [PMID 30247711]; 3,5,6-trichloro-2-pyridinol; 3,5-di-tert-Butyl-4-hydroxybenzaldehyde; 3,5-dichlorobiphenyl [PMID 18324785]; 3,6-diamino-10-methylacridinium chloride [PMID 30818834]; 3,6-diaminoacridine [PMID 30818834].
AR is affected by 3-Methyl-4-(2,6,6-trimethyl-2-cyclohexen-1-yl)-3-buten-2-one [PMID 33049310]; 3-acetyldeoxynivalenol [PMID 27481073]; 3-iodoprop-2-yn-1-yl butylcarbamate [PMID 33049310]; 3-phenoxybenzoic acid [PMID 16857237, 20410157]; 4'-epidoxorubicin; 4'-hydroxydiclofenac; 4,4'-Dichlorobenzophenone [PMID 21291947]; 4,4'-sulfonyldiphenol [PMID 23714657, 24563381, 27561732, 28751236, 29392883, 30582956]; 4-Acetyl-6-tert-butyl-1,1-dimethylindane; 4-Hydroxytestosterone [PMID 29702199]; 4-\{[(5,5,8,8-tetramethyl-5,6,7,8-tetrahydronaphthalen-2-yl)carbonyl]amino\}benzoic acid [PMID 25257666]; 4-bromophenyl 2,4-dibromophenyl ether [PMID 19672399]; 4-chloro-3,5-dimethylphenol [PMID 33049310]; 4-chloro-m-cresol [PMID 18324785]; 4-hexylbenzene-1,3-diol [PMID 18324785]; 4-isopropylphenol [PMID 27561732]; 4-nonylphenol [PMID 16169144]; 4-octylphenol [PMID 16169144]; 4-tert-butylphenol [PMID 33049310]; 4-tert-octylphenol [PMID 18294747, 18324785, 26867867, 29162470, 33049310]; 5-aza-2'-deoxycytidine [PMID 18092350, 18174752, 19235587]; 5-azacytidine [PMID 18324645]; 5-chloro-7-iodoquinolin-8-ol [PMID 17308104]; 5-formyltetrahydrofolic acid [PMID 25841994]; 6alpha-methylprednisolone.
AR is affected by 7,12-dimethyltetraphene [PMID 18324785, 33049310]; 8-Br-cAMP [PMID 22079614]; 9,9-bis(4-hydroxyphenyl)fluorene [PMID 28248286]; 9-phenanthrol [PMID 33049310]; Aflatoxin B2 alpha [PMID 30157460]; Allylestrenol [PMID 15316697]; Anilofos; Aroclor 1254 [PMID 21295777]; Arsenic Trioxide [PMID 19131511, 19769630]; Azelnidipine [PMID 25257666]; Benz[a]acridine [PMID 28377212]; Benz[c]acridine [PMID 28377212]; Benzo[j]fluoranthene [PMID 18324785]; Benzo[k]fluoranthene [PMID 12799773, 18324785]; Bisphenol A diglycidyl ether; Bisphenol B [PMID 24563381, 27561732, 29392883, 30582956, 30951782]; Bromadiolone [PMID 33049310]; Bromophos-ethyl [PMID 15064155]; Butylbenzyl phthalate [PMID 9846162, 11403899, 15840436, 20943248, 28571686, 29162470 and 1 more]; Chlomethoxyfen; Chlormadinone acetate [PMID 15316697]; Chlorobenzilate [PMID 18324785, 33049310]; Ciclesonide; Copper [PMID 17308104]; Cyclopamine [PMID 26710974].
AR is affected by DDD [PMID 15064155, 21295777, 26022396, 33049310]; DDE [PMID 9073609, 10053169, 11861974, 12676605, 14579009, 15064155 and 16 more]; DDT [PMID 9860891, 14579009, 15064155, 15483189, 21295777, 25682698 and 5 more]; Decursin [PMID 17723170]; Delta(9)-tetrahydrocannabinol [PMID 29691375]; Di-n-hexyl phthalate [PMID 15840436, 28571686]; Di-n-octyl phthalate [PMID 28571686]; Dibenz[a,j]acridine [PMID 28377212]; Dichlofenthion [PMID 15064155]; Dicyclohexyl phthalate [PMID 15840436, 28571686, 28717100]; Dimethyl phthalate [PMID 20943248, 28571686]; Dithiopyr [PMID 33049310]; Docetaxel [PMID 18726991, 20807808, 21803027]; EPN [PMID 15064155]; Ethalfluralin [PMID 33049310]; Fenchlorphos [PMID 18324785]; Flumetralin [PMID 33049310]; Fusarenone X [PMID 27481073]; Galiellalactone [PMID 24631022, 30254184]; Gestrinone [PMID 28478275]; Glyphosate [PMID 19539684, 35457321]; Goserelin [PMID 24323034]; Heptachlor epoxide [PMID 15064155]; Icaritin [PMID 22613215]; Isobavachin [PMID 37019376].